Azithromycin Drug Metabolism Action Pathway (PW144338)

Organism: Homo sapiens
Category: Drug Action

Compounds and other labels in the diagram:
Azithromycin